EC 2.7.4.21: inositol-hexakisphosphate kinase (BRENDA) (part 2 of 4)

IC50:
- 0.0018 mM for diphosphoinositol pentakisphosphate (IC50 for inositol hexakisphosphate kinase activity is 0.0066 mM, IC50 for ATP synthase activity is 0.0018 mM); Rattus norvegicus [Voglmaier 1996]
- 0.0018 mM for Inositol hexakisphosphate (IC50 for inositol hexakisphosphate kinase activity is 0.0008 mM, IC50 for ATP synthase activity is 0.0018 mM); Rattus norvegicus [Voglmaier 1996]
- 0.00184 mM for 6-hydroxy-DL-DOPA (pH 6.95, 37°C); Homo sapiens [Wormald 2017]
- 0.00496 mM for myricetin (pH 6.95, 37°C); Homo sapiens [Wormald 2017]
- 0.0095 mM for N2-(m-trifluorobenzyl),N6-(p-nitrobenzyl)purine (pH 6.95, 37°C, in presence of 0.4 mM 1D-myo-inositol hexakisphosphate); Homo sapiens [Wormald 2017]
- 0.012 mM for N2-(m-trifluorobenzyl),N6-(p-nitrobenzyl)purine (pH 6.95, 37°C); Homo sapiens [Wormald 2017]
- 0.0128 mM for 1,3,4,5,6-inositol pentakisphosphate (IC50 for inositol hexakisphosphate kinase activity is 0.022 mM, IC50 for ATP synthase activity is 0.0128 mM); Rattus norvegicus [Voglmaier 1996]
- 0.016 mM for N2-(m-trifluorobenzyl),N6-(p-nitrobenzyl)purine (pH 6.95, 37°C, in presence of 0.25 mM ATP); Homo sapiens [Wormald 2017]
- 0.02 mM for N2-(m-trifluorobenzyl),N6-(p-nitrobenzyl)purine (pH 6.95, 37°C, in presence of 0.1 mM 1D-myo-inositol hexakisphosphate); Homo sapiens [Wormald 2017]
- 0.021 mM for N2-(m-trifluorobenzyl),N6-(p-nitrobenzyl)purine (pH 6.95, 37°C, in presence of 0.2 mM 1D-myo-inositol hexakisphosphate); Homo sapiens [Wormald 2017]
- 0.022 mM for inositol 1,2,4,5,6-pentakisphosphate (IC50 for inositol hexakisphosphate kinase activity is 0.022 mM); Rattus norvegicus [Voglmaier 1996]
- 0.024 mM for N2-(m-trifluorobenzyl),N6-(p-nitrobenzyl)purine (pH 6.95, 37°C, in presence of 0.05 mM 1D-myo-inositol hexakisphosphate); Homo sapiens [Wormald 2017]
- 0.0325 mM for His3Cd-GST-protein (IC50 for inositol hexakisphosphate kinase activity is 0.061 mM, IC50 for ATP synthase activity is 0.0325 mM); Rattus norvegicus [Voglmaier 1996]
- 0.039 mM for N2-(m-trifluorobenzyl),N6-(p-nitrobenzyl)purine (pH 6.95, 37°C, in presence of 2.0 mM ATP); Homo sapiens [Wormald 2017]
- 0.253 mM for human skin elastin (IC50 for ATP synthase activity is 0.253 mM); Rattus norvegicus [Voglmaier 1996]

KM:
- 0.00039 mM for 1D-myo-inositol hexakisphosphate (isoform PPIP5K2, in 20 mM HEPES-NaOH pH 7.2, 50 m MKCl, at 37°C); Homo sapiens [Weaver 2013]
- 0.0007 mM for Inositol hexakisphosphate (pH 6.8, 37°C); Rattus norvegicus [Voglmaier 1996]
- 0.0009 mM for Inositol hexakisphosphate (pH 7.0, 37°C); Homo sapiens [Saiardi 2001]
- 0.00197 mM for 5-diphospho-1D-myo-inositol (1,2,3,4,6)pentakisphosphate (pH 6.8, 37°C); Rattus norvegicus [Voglmaier 1996]
- 0.0055 mM for D-myo-inositol-1,3,4,5,6-pentakisphosphate (pH 7.0, 37°C); Homo sapiens [Saiardi 2001]
- 0.0061 mM for Inositol hexakisphosphate; Xenopus sp. [Schell 1999]
- 0.037 mM for ATP (isoform PPIP5K2, using 1D-myo-inositol hexakisphosphate as cosubstrate, in 20 mM HEPES-NaOH pH 7.2, 50 mM KCl, at 37°C); Homo sapiens [Weaver 2013]
- 0.382 mM for ATP (pH 6.95, 37°C); Homo sapiens [Wormald 2017]
- 1.35 mM for ATP (pH 6.8, 37°C); Rattus norvegicus [Voglmaier 1996]
- 1.4 mM for ATP (pH and temperature not specified in the publication); Rattus norvegicus [Azevedo 2011]
- 1.57 mM for ADP (pH 6.8, 37°C); Rattus norvegicus [Voglmaier 1996]

kcat:
- 0.03 s-1 for 1D-myo-inositol hexakisphosphate (isoform PPIP5K2, in 20 mM HEPES-NaOH pH 7.2, 50 mM KCl, at 37°C); Homo sapiens [Weaver 2013]

kcat/KM:
- 0.79 mM-1 s-1 for ATP (isoform PPIP5K2, using 1D-myo-inositol hexakisphosphate as cosubstrate, in 20 mM HEPES-NaOH pH 7.2, 50 mM KCl, at 37°C); Homo sapiens [Weaver 2013]
- 76 mM-1 s-1 for 1D-myo-inositol hexakisphosphate (isoform PPIP5K2, in 20 mM HEPES-NaOH pH 7.2, 50 mM KCl, at 37°C); Homo sapiens [Weaver 2013]

Specific activity:
- 0.007 µmol/min/mg (pH 7.2, 37°C, 1D-myo-inositol 1,5-bis(diphosphate) 2,3,4,6-tetrakisphosphate); Homo sapiens [Nair 2018]
- 1.558 µmol/min/mg; Rattus norvegicus [Voglmaier 1996]

Function:
- a homogenous coupled bioluminescence assay is developed for measuring inositol hexakisphosphate kinase 1 activity in a 384-well format; Homo sapiens [Wormald 2017]
- a small amount of InsP7 and InsP8 is accumulated in seeds of higher plants. Residue D292 of AtVIP1 is critical for activity of the kinase domain. The kinase domains alone does not show InsP7 synthesis activity to same levels as the intact AtVIP1; Arabidopsis thaliana [Desai 2014]
- a small amount of InsP7 and InsP8 is accumulated in seeds of higher plants. The kinase domains alone does not show InsP7 synthesis activity to same levels as the intact AtVIP2; Arabidopsis thaliana [Desai 2014]
- enzyme InsP6K2 is translocated from the nucleus to the cytosol during apoptosis; Homo sapiens [Nagata 2016]
- lentiviral RNAi-based depletion of MINPP1 at falling cellular ATP/ADP ratios has no significant impact on Ins(2,3,4,5,6)P5 production; Homo sapiens, Rattus norvegicus [Wundenberg 2014]
- structural analysis of the IP6K from Entamoeba histolytica; Entamoeba histolytica [Wang 2014b]
- the catalytic motif of enzyme IP6K1 lies in the Q3 domain; Mus musculus [Yu 2016]
- evolution (IP6Ks are members of a wider inositol phosphate kinase family (Pfam PF03770) that includes IPMKs and IP3Ks. These enzymes all share a PxxxDxKxG, PDKG, catalytic motif. Phylogenetic analysis indivates that this kinase family arose from a primordial IP6K precursor); Entamoeba histolytica [Wang 2014b]
- evolution (in Dictyostelium discoideum, the IP7 target Ser is conserved, but the neighboring Asp and Glu residues are replaced with Thr. These Thr residues may undergo phosphorylation to mimic Asp/Glu and create a consensus site for diphosphorylation); Dictyostelium discoideum [Chanduri 2016]
- evolution (the absence of diphosphorylation in the IC(1-70)fragment suggests that the Ser-Pro cluster (residues 71-111) is required to facilitate pyrophosphorylation on Ser51. The site of diphosphorylation in mouse IC-2C is well conserved in human and rat, suggesting that the effect of IP7 on dynein is likely to be conserved in these species); Mus musculus, Homo sapiens [Chanduri 2016]
- malfunction (IP6K1 deletion leads to brain malformation and abnormalities of neuronal migration. IP6K1 deletion disrupts intracellular localization and function of alpha-actinin. The IP6K1 deleted cells display substantial decreases of stress fiber formation and impaired cell migration and spreading. Focal adhesion kinase phosphorylation is substantially decreased in IP6K1 deleted cells); Mus musculus [Fu 2017]
- malfunction (IP6K1/2-knockout cells have nondetectable levels of the IP6-derived 5-diphosphoinositol pentakisphosphate and bisdiphosphoinositol tetrakisphosphate and also exhibit reduced synthesis of the 5-diphosphoinositol pentakisphosphate-derived diphosphoinositol tetrakisphosphate. Knockout cells contain increased amounts of ATP, and elevated levels of free intracellular phosphate. Phosphate import and export of phosphate are decreased in the knockout cells); Homo sapiens [Wilson 2019]
- malfunction (IP6K3 knock-out cerebella manifest abnormalities in Purkinje cell structure and synapse number, and the mutant mice display deficits in motor learning and coordination. Diminished cerebellar synapses in IP6K3 mutants); Mus musculus [Fu 2015]
- malfunction (Ip6k3-/- mice demonstrate lower blood glucose, reduced circulating insulin, deceased fat mass, lower body weight, increased plasma lactate, enhanced glucose tolerance, lower glucose during an insulin tolerance test, and reduced muscle Pdk4 expression under normal diet conditions. Ip6k3 deletion extends animal lifespan with concomitant reduced phosphorylation of S6 ribosomal protein in the heart. In contrast, Ip6k3-/- mice show unchanged skeletal muscle mass and no resistance to the effects of high fat diet); Mus musculus [Moritoh 2016]
- malfunction (RNAi mediated knock down of the IP6K1 isoform inhibits both glucose-mediated increase in diphosphoinositol pentakisphosphate and first phase insulin secretion); Mus musculus [Rajasekaran 2018]
- malfunction (analysis of the impact of siRNA-mediated knockdown of the two more abundant IP6Ks on Runx2 transcriptional activity. Knockdown of IP6K1 inhibits the FGF2-induced Runx2 activity, both basally and in response to Cx43 overexpression, more potently than knockdown of IP6K2. Knockdown of expression and/or inhibition of function of phospholipase Cgamma1, inositol polyphosphate multikinase, which generates inositol 1,3,4,5-tetrakisphosphate (InsP4) and InsP5, and inositol hexakisphosphate kinase 1/2, which generates inositol pyrophosphates, prevented the ability of Cx43 to potentiate FGF2 induced signaling through Runx2. Overexpression of phospholipase Cgamma1 and inositol hexakisphosphate kinase 1/2 enhances FGF2 activation of Runx2 and the effect of Cx43 overexpression on this response. Enzyme inhibition by TNP abolishes the basal and Cx43-potentiated Runx2 activity in response to FGF2 treatment relative to DMSO treated controls); Mus musculus [Niger 2013]
- malfunction (analysis of the impact of siRNA-mediated knockdown of the two more abundant IP6Ks on Runx2 transcriptional activity. Knockdown of IP6K1 inhibits the FGF2-induced Runx2 activity, both basally and in response to Cx43 overexpression, more potently than knockdown of IP6K2Knockdown of expression and/or inhibition of function of phospholipase Cgamma1, inositol polyphosphate multikinase, which generates inositol 1,3,4,5-tetrakisphosphate (InsP4) and InsP5, and inositol hexakisphosphate kinase 1/2, which generates inositol pyrophosphates, prevented the ability of Cx43 to potentiate FGF2 induced signaling through Runx2. Overexpression of phospholipase Cgamma1 and inositol hexakisphosphate kinase 1/2 enhances FGF2 activation of Runx2 and the effect of Cx43 overexpression on this response. Enzyme inhibition by TNP abolishes the basal and Cx43-potentiated Runx2 activity in response to FGF2 treatment relative to DMSO treated controls); Mus musculus [Niger 2013]
- malfunction (cells lacking isoform IP6K1 arrest after genotoxic stress, and markers associated with DNA repair are recruited to DNAdamage sites indicating that homologous recombination repair is initiated in these cells. However, repair does not proceed to completion. Enzyme loss increases chromosomal damage susceptibility); Mus musculus [Jadav 2013]
- malfunction (deletion of IP6K2 in male/female mice elicits substantial defects in synaptic influences of granule cells upon Purkinje cells as well as notable impairment of locomotor function. The disruption of IP6K2- 4.1N interactions impairs cell viability); Mus musculus [Nagpal 2018]
- malfunction (deletion of inositol hexakisphosphate kinase 1 ( IP6K1) alters probability of presynaptic vesicle release and short-term facilitation of glutamatergic synapses in mouse hippocampus. IP6K1-knockout mice exhibit decreased prepulse inhibition with no defects in Y-maze and elevated plus maze tests. IP6K1 knockout leads to impaired shortterm memory formation in a contextual fear memory retrieval test with no effect on long-term memory. Both hippocampal long-term potentiation and long-term depression in IP6K1-knockout mice are similar to those in the wild-type control); Mus musculus [Kim 2020]
- malfunction (deletion of inositol hexakisphosphate kinase 3 (IP6K3) causes defects in cell motility and neuronal dendritic growth, eventually leading to brain malformations); Homo sapiens, Mus musculus [Rojas 2019]
- malfunction (deletion of inositol hexakisphosphate kinase-1 (IP6K1) protects mice from high fat diet induced obesity and insulin resistance in mice. IP6K1-KO mice are lean due to enhanced energy expenditure. IP6K1-KO mice display enhanced basal lipolysis. IP6K1 modulates lipolysis via its interaction with the lipolytic regulator protein perilipin1 (PLIN1)); Mus musculus [Ghoshal 2016]
- malfunction (deletion of isoform IP6K2 prevents the apoptotic actions of interferon beta and gamma-irradiation and cisplatin in different cancer cell lines); Rattus norvegicus [Azevedo 2011]
- malfunction (endosomes derived from slime mold lacking inositol diphosphates display reduced dynein-directed microtubule transport. Intermediate chain recruitment to membranes is reduced in cells lacking IP6K1); Dictyostelium discoideum [Chanduri 2016]
- malfunction (enzyme deletion reduces cell migration and invasion, conferring protection from aerodigestive tract carcinoma); Mus musculus [Jadav 2016]
- malfunction (expressing either catalytically inactive or substrate specificity-altered variants of AtIPK2beta cannot rescue the male gametophyte and embryogenesis defects of the atipk2alpha/atipk2beta double mutant. The mutation of AtIPK2alpha and AtIPK2beta results in severely reduced transmission of male gametophyte as a result of abnormal pollen development and defective pollen tube guidance. Overexpression or reduction of the expression of AtIPK2alpha and AtIPK2beta reveal their roles in auxiliary shoot branching, abiotic stress responses and root growth. Phenotype, detailed overview); Arabidopsis thaliana [Zhan 2015]
- malfunction (gene disruption of isoform IP6K2 in colorectal cancer cells selectively impairs p53-mediated apoptosis, instead favoring cell-cycle arrest); Homo sapiens [Koldobskiy 2010]
- malfunction (glycogen synthase kinase 3 activity is inhibited in the brains of IP6K1-deleted mice. Enzyme deletion disrupts social behavior); Mus musculus [Chakraborty 2014]
- malfunction (iInositol synthesis is up-regulated in IP6K1 knockout MEF cells. Ip6k1 ablation leads to profound changes in DNA methylation and expression of Isyna1 (designated mIno1), which encodes the rate-limiting enzyme inositol-3-phosphate synthase. Expression of Q3DELTA, which lacks both the HOPA domain and the catalytic motif, leads to increased mIno1 mRNA levels in IP6K1-KO cells. In the mIno1 promoter region, most of the CpG sites exhibit a similar, but slightly decreased, pattern of methylation in IP6K1 knockout cells compared with wild-type cells. The CpG sites between the first and second ATGs exhibit markedly less methylation in IP6K1 knockout cells. Deletion of the Q4 domain of the enzyme results in increased mIno1 expression); Mus musculus [Yu 2016]
- malfunction (isoform IP6K2 depletion inhibits Hh target gene expression. Inhibiting enzyme activity results in altered Hedgehog signal transduction. Isoform IP6K2 knockdown alters craniofacial and somite structures and inhibits the development and migration of neural crest cells); Danio rerio [Sarmah 2010]
- malfunction (isoform InsP6K1 disruption augments phosphatidylinositol-(3,4,5)-trisphosphate signaling and enhances superoxide production in neutrophils); Mus musculus, Homo sapiens [Prasad 2011]
- malfunction (knockdown of expression and/or inhibition of function of phospholipase Cgamma1, inositol polyphosphate multikinase, which generates inositol 1,3,4,5-tetrakisphosphate (InsP4) and InsP5, and inositol hexakisphosphate kinase 1/2, which generates inositol pyrophosphates, prevented the ability of Cx43 to potentiate FGF2 induced signaling through Runx2. Overexpression of phospholipase Cgamma1 and inositol hexakisphosphate kinase 1/2 enhances FGF2 activation of Runx2 and the effect of Cx43 overexpression on this response. Enzyme inhibition by TNP abolishes the basal and Cx43-potentiated Runx2 activity in response to FGF2 treatment relative to DMSO treated controls); Mus musculus [Niger 2013]
- malfunction (mammalian cells lacking IP6K1 display defects in dynein-dependent trafficking pathways, including endosomal sorting, vesicle movement, and Golgi maintenance. Expression of catalytically active but not inactive IP6K1 reverses the defects. Intermediate chain recruitment to membranes is reduced in cells lacking IP6K1); Homo sapiens [Chanduri 2016]
- malfunction (mammalian cells lacking IP6K1 display defects in dynein-dependent trafficking pathways, including endosomal sorting, vesicle movement, and Golgi maintenance. Expression of catalytically active but not inactive IP6K1 reverses the defects. Intermediate chain recruitment to membranes is reduced in cells lacking IP6K1. Decreased Tfn distribution in the ERC in Ip6k1-/- MEFs might be due to a delay in Tfn trafficking from endosomes. Tfn is held back in early endosomes in cells lacking IP6K1); Mus musculus [Chanduri 2016]
- malfunction (selective inhibition of inositol hexakisphosphate kinase enhances mesenchymal stem cell engraftment and improves therapeutic efficacy for myocardial infarction. IP6K inhibition may increase Akt activation in mesenchymal stem cells, resulting in enhanced cardiac protective effect after transplantation. Inhibiting IP6Ks by N2-(3-trifluorobenzyl)-N6-(4-nitrobenzyl)purine decreases 5-diphosphoinositol pentakisphosphate synthesis and increases phosphorylation of Akt at T308 and S473 in mesenchymal stem cells, indicating the downregulation of 5-diphosphoinositol pentakisphosphate expression by IP6K inhibition enhances the activation of Akt in mesenchymal stem cells. IP6K inhibition by N2-(3-trifluorobenzyl)-N6-(4-nitrobenzyl)purine is also associated with decreased apoptosis); Mus musculus [Zhang 2014]
- malfunction (significant reduction in platelet polyP levels in enzyme-deficient Ip6k1-/- mice, along with slower platelet aggregation and lengthened plasma clotting time. Incorporation of polyP into fibrin clots is reduced in Ip6k1-/- mice, thereby altering clot ultrastructure, which is rescued on the addition of exogenous polyP. In vivo assays reveal longer tail bleeding time and resistance to thromboembolism in Ip6k1-/- mice. No alteration in P-selectin surface expression in Ip6k1-/- platelets implies that IP6K1 does not influence platelet alpha-granule content or its thrombin-stimulated release No difference in the extent of fibrinogen binding to activated wild-type or Ip6k1-/- platelets, and no difference in serotonin content. Knockout Ip6k1-/- mice show altered clot homogeneity and architecture and a significant increase in the number of fibers per unit length in Ip6k1-/- derived clots compared to wild-type. Hemostasis defects in Ip6k1-/- mice, overview); Mus musculus [Ghosh 2013]
- malfunction (the UV-induced CRL4-mediated CDT1 degradation is substantially more rapid in IP6K1-deleted murine embryonic fibroblasts, MEFs, indicating enhanced CRL4 activity in the absence of IP6K1. CRL4-CSN binding is stimulated more by kinase-dead than wild-type IP6K1. IP6K1 knockdown greatly diminishes CRL4-CSN binding, an effect rescued by expressing shRNA-resistant mouse IP6K1 in IP6K1 knockdown cells. IP6K1 depletion augments Cul4A neddylation. The binding of substrate receptor DDB2 to Cul4A is diminished upon IP6K1 depletion); Mus musculus [Rao 2014]
- malfunction deletion of KCS1, which blocks synthesis of inositol diphosphates on the 5-hydroxyl of the inositol ring, causes inositol auxotrophy and decreased intracellular inositol and phosphatidylinositol levels. These defects are caused by a profound decrease in transcription of INO1, which encodes myo-inositol-3-phosphate synthase. Expression of genes that function in glycolysis, transcription, and protein processing is not affected in kcs1DELTA. Deletion of OPI1, the INO1 transcription repressor, does not fully rescue INO1 expression in kcs1DELTA. Decreased inositol biosynthesis in kcs1DELTA is due to downregulation of INO1 transcription, but decreased inositol biosynthesis in kcs1DELTA is not because of perturbation of the UASINO regulatory complex Opi1-Ino2-Ino4, overview; Saccharomyces cerevisiae [Ye 2013]
- metabolism (isoform inositol hexakisphosphate kinase-2 acts as an effector of the vertebrate Hedgehog pathway. IP6K2 activity is required at the level or downstream of Smoothened but upstream of the transcription activator Gli1); Danio rerio [Sarmah 2010]
- metabolism (the enzyme is involved in the phospholipase Cgamma1/inositol polyphosphate/protein kinase C delta (PKCd) cascade which contributes to the Cx43-dependent transcriptional response of MC3T3 osteoblasts to FGF2. FGF2-signaling involves the inositol polyphosphate cascade, including inositol hexakisphosphate kinase (IP6K). FGF2 is an important regulator of skeletal tissue with complex action, acting at several stages of differentiation to differentially affect osteoblast function. Molecular mechanisms by which inositol diphosphates impact signaling in osteoblastic cells, overview); Mus musculus [Niger 2013]
- physiological function (1D-myo-inositol 5-diphosphate 1,2,3,4,6-pentakisphosphate kinase activity is dominant when PPIP5K1 is expressed in intact cells. 1D-myo-inositol 1,5-bis(diphosphate) 2,3,4,6-tetrakisphosphate phosphatase activity prevails when the enzyme is isolated from its cellular environment. Exogenous expression of PPIP5K1 in Drosophila melanogaster S3 cells elevates levels of 1D-myo-inositol 5-diphosphate 1,2,3,4,6-pentakisphosphate and 1D-myo-inositol 1,5-bis(diphosphate) 2,3,4,6-tetrakisphosphate); Homo sapiens [Nair 2018]
- physiological function (IP6K regulates Runx2 and osteoblast gene expression); Mus musculus [Niger 2013]
- physiological function (IP6K regulates Runx2 and osteoblast gene expression. The nuclear translocation and association of PKCdelta with Runx2 is dependent upon IP6K1); Mus musculus [Niger 2013]
- physiological function (IP6K1 binds and stimulates (4fold) glycogen synthase kinase 3 alpha and beta isoforms enzymatic activity in vitro in a catalytically independent mechanism (physiological activator)); Mus musculus [Chakraborty 2014]
- physiological function (IP6K1, an inositol hexakisphosphate kinase that catalyzes the synthesis of inositol diphosphate, regulates inositol synthesis in mammalian cells. Enzyme IP6K1 may negatively regulate mIno1 transcription by increasing the methylation of mIno1 DNA. The catalytic function of IP6K1 is necessary for repression of mIno1 transcription); Mus musculus [Yu 2016]
- physiological function (InsP6 (inositol hexakisphosphate), the most abundant inositol phosphate in metazoa, is pyrophosphorylated to InsP7 [5PP-InsP5 (diphosphoinositol pentakisphosphate)] by cytosolic and nuclear IP6Ks (InsP6 kinases) and to 1PP-InsP5 by another InsP6/InsP7 kinase family. IP6Ks are also nuclear and cytosolic InsP6- (and InsP5-)dephosphorylating enzymes whose activity is sensitively driven by a decrease in the cellular ATP/ADP ratio, thus suggesting a role for IP6Ks as cellular adenylate energy sensors); Homo sapiens, Rattus norvegicus [Wundenberg 2014]
- physiological function (generated predominantly by inositol hexakisphosphate kinases (IP6Ks), inositol pyrophosphates can modulate protein function by posttranslational serine diphosphorylation. Ser51 in the dynein intermediate chain is a target for diphosphorylation by IP7, and this modification promotes the interaction of the intermediate chain N-terminus with the p150Glued subunit of dynactin. Involvement of IP6Ks in dynein function, inositol pyrophosphate-mediated diphosphorylation may act as a regulatory signal to enhance dynein-driven transport. Endosomal sorting of Tfn in fibroblasts requires IP6K1 activity, the enzyme activity also is required to maintain Golgi morphology. IP6K1 activity regulates Tfn trafficking, overview); Mus musculus [Chanduri 2016]
- physiological function (generated predominantly by inositol hexakisphosphate kinases (IP6Ks), inositol pyrophosphates can modulate protein function by posttranslational serine diphosphorylation. Ser51 in the dynein intermediate chain is a target for diphosphorylation by IP7, and this modification promotes the interaction of the intermediate chain N-terminus with the p150Glued subunit of dynactin. Involvement of IP6Ks in dynein function, inositol pyrophosphate-mediated diphosphorylation may act as a regulatory signal to enhance dynein-driven transport. IP6K1 activity regulates Tfn trafficking, overview); Homo sapiens [Chanduri 2016]
- physiological function (generated predominantly by inositol hexakisphosphate kinases (IP6Ks), inositol pyrophosphates can modulate protein function by posttranslational serine diphosphorylation. Ser51 in the dynein intermediate chain is a target for diphosphorylation by IP7, and this modification promotes the interaction of the intermediate chain N-terminus with the p150Glued subunit of dynactin. Involvement of IP6Ks in dynein function, inositol pyrophosphate-mediated diphosphorylation may act as a regulatory signal to enhance dynein-driven transport. Phagosomal motility requires IP6K1. IP6K1 activity regulates Tfn trafficking, overview); Dictyostelium discoideum [Chanduri 2016]
- physiological function (hypoxia increases IP6Ks activity and 5-diphosphoinositol pentakisphosphate production); Mus musculus [Zhang 2014]
- physiological function (inositol hexakisphosphate kinase (IP6K1) and IP6K2 together control inositol pyrophosphate metabolism and thereby physiologically regulate phosphate export and other aspects of mammalian cellular phosphate homeostasis); Homo sapiens [Wilson 2019]
- physiological function (inositol hexakisphosphate kinase 1 is a metabolic sensor in pancreatic beta-cells); Mus musculus [Rajasekaran 2018]
- physiological function (inositol hexakisphosphate kinase 1 maintains hemostasis in mice by regulating platelet polyphosphate levels. Role for IP6K1 in regulation of mammalian hemostasis via its control of platelet polyP levels); Mus musculus [Ghosh 2013]
- physiological function (inositol hexakisphosphate kinase 1 regulates neutrophil function in innate immunity by inhibiting phosphatidylinositol-(3,4,5)-trisphosphate signaling. The enzyme does not regulate neutrophil trafficking and survival); Mus musculus, Homo sapiens [Prasad 2011]
- physiological function (inositol hexakisphosphate kinase 3 promotes focal adhesion turnover via interactions with dynein intermediate chain 2); Homo sapiens, Mus musculus [Rojas 2019]
- physiological function (inositol hexakisphosphate kinase induces cell death in Huntington disease. The enzyme mediates apoptotic cell death via its translocation from the nucleus to the cytoplasm. Overexpression of the enzyme leads to the depletion of Akt phosphorylation and the induction of cell death); Homo sapiens [Nagata 2011]
- physiological function (inositol hexakisphosphate kinase type 2 (InsP6K2), which converts inositol hexakisphosphate (InsP6) to InsP7, mediates cell death in mammalian cells. Cell death is augmented in the presence of cytoplasmic TDP-43 aggregations and activated InsP6K2, while cells with only cytoplasmic TDP-43 aggregation survive because Akt activity increases. Enzyme InsP6K2 causes neuronal cell death in patients suffering frontotemporal lobar degeneration with ubiquitinated inclusions (FTLD-U) or amyotrophic lateral sclerosis (ALS). InsP6K2 and cytoplasmic TDP-43 induce depletion of Akt phosphorylation and decrease casein kinase 2); Homo sapiens [Nagata 2016]
- physiological function (inositol hexakisphosphate kinase-2 in cerebellar granule cells regulates Purkinje cells and motor coordination via protein 4.1N); Mus musculus [Nagpal 2018]
- physiological function (inositol hexakisphosphate kinase-3 regulates the morphology and synapse formation of cerebellar Purkinje cells via spectrin/adducin, isozyme IP6K3 is a major determinant of cytoskeletal disposition and function of cerebellar Purkinje cells. Spectrin/adducin binding is substantially increased by IP6K3, independent of the enzyme's kinase activity, catalytically inactive IP6K3 K217A mutant binds spectrin/adducin similarly to the wild-type enzyme); Mus musculus [Fu 2015]
- physiological function (inositol hexakisphosphate kinases (IP6Ks) primarily generate the signaling molecule, inositol diphosphate, 5-IP7. Phosphorylation of IP6K1 at a PKC/PKA motif modulates its interaction with PLIN1 and lipolysis. Enzyme IP6K1 is a regulator of PLIN1 mediated lipolysis. The PKA/PKC phosphorylation motif in IP6K1 regulates its interaction with PLIN1 and lipolysis); Mus musculus [Ghoshal 2016]
- physiological function (inositol pyrophosphates containing seven (IP7) or more phosphate groups on a myo-inositol ring are synthesized from inositol hexakisphosphate (IP6) primarily by a family of IP6 kinases. Inositol hexakisphosphate kinase-1 mediates assembly/disassembly of the CRL4-signalosome complex. Under basal conditions, IP6K1 forms a ternary complexwith CSN and CRL4 in which IP6K1 and CRL4 are inactive. UV dissociates IP6K1 to generate IP7, which then dissociates CSN-CRL4 to activate CRL4. IP6K1 is a CRL4 subunit that transduces UV signals to mediate disassembly of the CRL4-CSN complex, thereby regulating nucleotide excision repair and cell death. IP6K1 directly binds to DDB1 and inhibits CRL4. IP6K1 inhibits CRL4 substrate, e.g. c-Jun, ubiquitylation and degradation. CDT1 ubiquitylation is markedly enhanced by overexpressing DDB1/Cul4A, an effect abolished in the presence of IP6K1. CRL4-CSN binding is stimulated more by kinase-dead than wild-type IP6K1); Mus musculus [Rao 2014]

References:
[Voglmaier 1996] Voglmaier, S.M.; Bembenek, M.E.; Kaplin, A.I.; Dorman, G.; Olszewski, J.D.; Prestwich, G.D.; Snyder, S.H. Purified inositol hexakisphosphate kinase is an ATP synthase: diphosphoinositol pentakisphosphate as a high-energy phosphate donor (1996), Proc. Natl. Acad. Sci. USA, 93, 4305-4310.
[Saiardi 2001] Saiardi, A.; Nagata, E.; Luo, H.R.; Snowman, A.M.; Snyder, S.H. Identification and characterization of a novel inositol hexakisphosphate kinase (2001), J. Biol. Chem., 276, 39179-39185.
[Schell 1999] Schell, M.J.; Letcher, A.J.; Brearley, C.A.; Biber, J.; Murer, H.; Irvine, R.F. PiUS (Pi uptake stimulator) is an inositol hexakisphosphate kinase (1999), FEBS Lett., 461, 169-172.
[Azevedo 2011] Azevedo, C.; Szijgyarto, Z.; Saiardi, A. The signaling role of inositol hexakisphosphate kinases (IP6Ks) (2011), Adv. Enzyme Regul., 51, 74-82.
[Weaver 2013] Weaver, J.D.; Wang, H.; Shears, S.B. The kinetic properties of a human PPIP5K reveal that its kinase activities are protected against the consequences of a deteriorating cellular bioenergetic environment (2013), Biosci. Rep., 33, e00022.
[Nagata 2011] Nagata, E.; Saiardi, A.; Tsukamoto, H.; Okada, Y.; Itoh, Y.; Satoh, T.; Itoh, J.; Margolis, R.L.; Takizawa, S.; Sawa, A.; Takagi, S. Inositol hexakisphosphate kinases induce cell death in Huntington disease (2011), J. Biol. Chem., 286, 26680-26686.
[Jadav 2013] Jadav, R.S.; Chanduri, M.V.; Sengupta, S.; Bhandari, R. Inositol pyrophosphate synthesis by inositol hexakisphosphate kinase 1 is required for homologous recombination repair (2013), J. Biol. Chem., 288, 3312-3321.
[Chakraborty 2014] Chakraborty, A.; Latapy, C.; Xu, J.; Snyder, S.H.; Beaulieu, J.M. Inositol hexakisphosphate kinase-1 regulates behavioral responses via GSK3 signaling pathways (2014), Mol. Psychiatry, 19, 284-293.
[Prasad 2011] Prasad, A.; Jia, Y.; Chakraborty, A.; Li, Y.; Jain, S.K.; Zhong, J.; Roy, S.G.; Loison, F.; Mondal, S.; Sakai, J.; Blanchard, C.; Snyder, S.H.; Luo, H.R. Inositol hexakisphosphate kinase 1 regulates neutrophil function in innate immunity by inhibiting phosphatidylinositol-(3,4,5)-trisphosphate signaling (2011), Nat. Immunol., 12, 752-760.
[Sarmah 2010] Sarmah, B.; Wente, S.R. Inositol hexakisphosphate kinase-2 acts as an effector of the vertebrate Hedgehog pathway (2010), Proc. Natl. Acad. Sci. USA, 107, 19921-19926.
[Koldobskiy 2010] Koldobskiy, M.A.; Chakraborty, A.; Werner, J.K.; Snowman, A.M.; Juluri, K.R.; Vandiver, M.S.; Kim, S.; Heletz, S.; Snyder, S.H. p53-mediated apoptosis requires inositol hexakisphosphate kinase-2 (2010), Proc. Natl. Acad. Sci. USA, 107, 20947-20951.
[Zhang 2014] Zhang, Z.; Liang, D.; Gao, X.; Zhao, C.; Qin, X.; Xu, Y.; Su, T.; Sun, D.; Li, W.; Wang, H.; Liu, B.; Cao, F. Selective inhibition of inositol hexakisphosphate kinases (IP6Ks) enhances mesenchymal stem cell engraftment and improves therapeutic efficacy for myocardial infarction (2014), Basic Res. Cardiol., 109, 417.
[Wundenberg 2014] Wundenberg, T.; Grabinski, N.; Lin, H.; Mayr, G.W. Discovery of InsP6-kinases as InsP6-dephosphorylating enzymes provides a new mechanism of cytosolic InsP6 degradation driven by the cellular ATP/ADP ratio (2014), Biochem. J., 462, 173-184.
[Chanduri 2016] Chanduri, M.; Rai, A.; Malla, A.B.; Wu, M.; Fiedler, D.; Mallik, R.; Bhandari, R. Inositol hexakisphosphate kinase 1 (IP6K1) activity is required for cytoplasmic dynein-driven transport (2016), Biochem. J., 473, 3031-3047.
[Ghosh 2013] Ghosh, S.; Shukla, D.; Suman, K.; Lakshmi, B.J.; Manorama, R.; Kumar, S.; Bhandari, R. Inositol hexakisphosphate kinase 1 maintains hemostasis in mice by regulating platelet polyphosphate levels (2013), Blood, 122, 1478-1486.
[Jadav 2016] Jadav, R.S.; Kumar, D.; Buwa, N.; Ganguli, S.; Thampatty, S.R.; Balasubramanian, N.; Bhandari, R. Deletion of inositol hexakisphosphate kinase 1 (IP6K1) reduces cell migration and invasion, conferring protection from aerodigestive tract carcinoma in mice (2016), Cell. Signal., 28, 1124-1136.
[Ghoshal 2016] Ghoshal, S.; Tyagi, R.; Zhu, Q.; Chakraborty, A. Inositol hexakisphosphate kinase-1 interacts with perilipin1 to modulate lipolysis (2016), Int. J. Biochem. Cell Biol., 78, 149-155.
[Ye 2013] Ye, C.; Bandara, W.M.; Greenberg, M.L. Regulation of inositol metabolism is fine-tuned by inositol pyrophosphates in Saccharomyces cerevisiae (2013), J. Biol. Chem., 288, 24898-24908.
[Yu 2016] Yu, W.; Ye, C.; Greenberg, M.L. Inositol hexakisphosphate kinase 1 (IP6K1) regulates inositol synthesis in mammalian cells (2016), J. Biol. Chem., 291, 10437-10444.
[Niger 2013] Niger, C.; Luciotti, M.A.; Buo, A.M.; Hebert, C.; Ma, V.; Stains, J.P. The regulation of runt-related transcription factor 2 by fibroblast growth factor-2 and connexin43 requires the inositol polyphosphate/protein kinase Cdelta cascade (2013), J. Bone Miner. Res., 28, 1468-1477.
[Fu 2015] Fu, C.; Xu, J.; Li, R.J.; Crawford, J.A.; Khan, A.B.; Ma, T.M.; Cha, J.Y.; Snowman, A.M.; Pletnikov, M.V.; Snyder, S.H. Inositol hexakisphosphate kinase-3 regulates the morphology and synapse formation of cerebellar Purkinje cells via spectrin/adducin (2015), J. Neurosci., 35, 11056-11067.
[Nagata 2016] Nagata, E.; Nonaka, T.; Moriya, Y.; Fujii, N.; Okada, Y.; Tsukamoto, H.; Itoh, J.; Okada, C.; Satoh, T.; Arai, T.; Hasegawa, M.; Takizawa, S. Inositol hexakisphosphate kinase 2 promotes cell death in cells with cytoplasmic TDP-43 aggregation (2016), Mol. Neurobiol., 53, 5377-5383.
[Wang 2014b] Wang, H.; DeRose, E.F.; London, R.E.; Shears, S.B. IP6K structure and the molecular determinants of catalytic specificity in an inositol phosphate kinase family (2014), Nat. Commun., 5, 4178.
[Desai 2014] Desai, M.; Rangarajan, P.; Donahue, J.L.; Williams, S.P.; Land, E.S.; Mandal, M.K.; Phillippy, B.Q.; Perera, I.Y.; Raboy, V.; Gillaspy, G.E. Two inositol hexakisphosphate kinases drive inositol pyrophosphate synthesis in plants (2014), Plant J., 80, 642-653.
[Zhan 2015] Zhan, H.; Zhong, Y.; Yang, Z.; Xia, H. Enzyme activities of Arabidopsis inositol polyphosphate kinases AtIPK2? and AtIPK2? are involved in pollen development, pollen tube guidance and embryogenesis. (2015), Plant J., 82, 758-771.
[Rao 2014] Rao, F.; Xu, J.; Khan, A.B.; Gadalla, M.M.; Cha, J.Y.; Xu, R.; Tyagi, R.; Dang, Y.; Chakraborty, A.; Snyder, S.H. Inositol hexakisphosphate kinase-1 mediates assembly/disassembly of the CRL4-signalosome complex to regulate DNA repair and cell death (2014), Proc. Natl. Acad. Sci. USA, 111, 16005-16010.
[Nair 2018] Nair, V.; Gu, C.; Janoshazi, A.; Jessen, H.; Wang, H.; Shears, S. Inositol pyrophosphate synthesis by diphosphoinositol pentakisphosphate kinase-1 is regulated by phosphatidylinositol(4,5)bisphosphate (2018), Biosci. Rep., 38, BSR20171549 .
[Rajasekaran 2018] Rajasekaran, S.S.; Kim, J.; Gaboardi, G.C.; Gromada, J.; Shears, S.B.; Dos Santos, K.T.; Nolasco, E.L.; Ferreira, S.S.; Illies, C.; Koehler, M.; Gu, C.; Ryu, S.H.; Martins, J.O.; Dare, E.; Barker, C.J.; Berggren, P.O. Inositol hexakisphosphate kinase 1 is a metabolic sensor in pancreatic beta-cells (2018), Cell. Signal., 46, 120-128 .
[Wilson 2019] Wilson, M.S.; Jessen, H.J.; Saiardi, A. The inositol hexakisphosphate kinases IP6K1 and -2 regulate human cellular phosphate homeostasis, including XPR1-mediated phosphate export (2019), J. Biol. Chem., 294, 11597-11608 .
[Nagpal 2018] Nagpal, L.; Fu, C.; Snyder, S.H. Inositol hexakisphosphate kinase-2 in cerebellar granule cells regulates Purkinje cells and motor coordination via protein 4.1N (2018), J. Neurosci., 38, 7409-7419 .
[Kim 2020] Kim, M.G.; Zhang, S.; Park, H.; Park, S.J.; Kim, S.; Chung, C. Inositol hexakisphosphate kinase-1 is a key mediator of prepulse inhibition and short-term fear memory (2020), Mol. Brain, 13, 72 .
[Wormald 2017] Wormald, M.; Liao, G.; Kimos, M.; Barrow, J.; Wei, H. Development of a homogenous high-throughput assay for inositol hexakisphosphate kinase 1 activity (2017), PLoS ONE, 12, e0188852 .
[Fu 2017] Fu, C.; Xu, J.; Cheng, W.; Rojas, T.; Chin, A.C.; Snowman, A.M.; Harraz, M.M.; Snyder, S.H. Neuronal migration is mediated by inositol hexakisphosphate kinase 1 via alpha-actinin and focal adhesion kinase (2017), Proc. Natl. Acad. Sci. USA, 114, 2036-2041 .
[Rojas 2019] Rojas, T.; Cheng, W.; Gao, Z.; Liu, X.; Wang, Y.; Malla, A.P.; Chin, A.C.; Romer, L.H.; Snyder, S.H.; Fu, C. Inositol hexakisphosphate kinase 3 promotes focal adhesion turnover via interactions with dynein intermediate chain 2 (2019), Proc. Natl. Acad. Sci. USA, 116, 3278-3287 .
[Moritoh 2016] Moritoh, Y.; Oka, M.; Yasuhara, Y.; Hozumi, H.; Iwachidow, K.; Fuse, H.; Tozawa, R. Inositol hexakisphosphate kinase 3 regulates metabolism and lifespan in mice (2016), Sci. Rep., 6, 32072 .